Pathway: ADP-L-glycero-beta-D-manno-heptose biosynthesis
Organism: Cupriavidus metallidurans (strain ATCC 43123 / DSM 2839 / NBRC 102507 / CH34) (Ralstonia metallidurans)

Class: Nucleotide-sugar biosynthesis

Sub-pathway: ADP-L-glycero-beta-D-manno-heptose from D-glycero-beta-D-manno-heptose 7-phosphate
Step 4 of 4: ADP-L-glycero-D-manno-heptose-6-epimerase, gene hldD (Rmet_0728), UniProt Q1LQG2, EC 5.1.3.20
  ADP-D-glycero-beta-D-manno-heptose = ADP-L-glycero-beta-D-manno-heptose [RHEA:17577]
  Cofactors: NADP(+)
  Evidence for the pathway: by sequence model
